Ligand: alpha-Linolenic acid
Organism: Mus musculus

Receptors in cell-cell communication lists:
- Ffar1 (Free fatty acid receptor 1): listed by MEBOCOST; metabolite receptor
- Ffar4 (Free fatty acid receptor 4): listed by MEBOCOST; metabolite receptor
- Slc27a5 (Long-chain fatty acid transport protein 5): listed by MEBOCOST; metabolite transporter